Pathway figure: Metabolomics analysis of nitrogen-containing metabolites between two Dendrobium plants
Paper: Metabolomics analysis of nitrogen-containing metabolites between two Dendrobium plants. Cheng Song, et al. Physiol Mol Biol Plants. 2020 Jul;26(7):1425-1435. PMC7326750, F4
Possible Homo sapiens genes, matched automatically to the figure's text: TYR

Caption: A plausible biosynthetic pathway of four alkaloid biomarkers. HAL denotes histidine ammonia-lyase, TDC denotes tyrosine decarboxylase, TYR denotes tyrosinase and COMT denotes catechol O-methyltransferase. Black arrows denote one step reaction, and white arrows denote multistep reactions
